Caption: Model for an APP-induced short circuit in FXS. APP acts as a rheostat (i.e., variable resistor, dimmer switch) in a circuit where mGluR5 inhibitors are a circuit breaker and FMRP is an automatic transfer switch that regulate neuronal excitability. The FMRP switch is dependent on a rapid dephosphorylation reaction in response to mGluR5 activation. In the absence of FMRP, the circuit is constitutively on. In the presence of mGluR5 inhibitors, the circuit is shut down. The downstream APP circuitry appears to be wired differently dependent on brain region. In the neocortex, knockdown of individual proteins including mGluR5, Homer and APP completely rescues excitability levels suggesting that these components are arranged in a parallel circuit whereby there is more than one continuous signaling pathway between mGluR5 activation and excitability output. Rescue of any one of the parallel components is sufficient to restore synaptic homeostasis. In the hippocampus, ictal burst duration, but not induction, is rescued in Fmr1KO/AppHET slices in response to DHPG treatment. This incomplete rescue suggests that APP and FMRP are wired in series downstream of mGluR5, and that the APP rheostat is overloaded in the absence of FMRP resulting in a short circuit. This model has important implications for therapeutic development and suggests that APP should be considered as a drug target for FXS as part of a multi-drug therapeutic strategy.
Paper: APP Causes Hyperexcitability in Fragile X Mice. Cara J. Westmark, et al. Front Mol Neurosci. 2016;9:147. PMC5156834, F2
Pathway figure: An APP-induced short circuit in FXS
